Functional roles, each with the reactions it catalyses.

Salicylate hydroxylase (EC 1.14.13.1)
  NADH + O2 + 2 H+ + SALC => H2O + NAD + CO2 + Catechol (rxn00589)
  NADH + O2 + 2 H+ + 1-Hydroxy-2-naphthoate => H2O + NAD + CO2 + 1,2-Naphthalenediol (rxn03906)
  NADH + O2 + 2 H+ + 3-Methylsalicylate => H2O + NAD + CO2 + 3-Methylcatechol (rxn04724)
  NADH + O2 + 2 H+ + 4-Hydroxymethylsalicylate => H2O + NAD + CO2 + 4-Hydroxymethylcatechol (rxn04745)
  NADH + O2 + 2 H+ + m-Cresotic acid => H2O + NAD + CO2 + 4-Methylcatechol (rxn04748)
2,3-dihydroxy-2,3-dihydro-phenylpropionate dehydrogenase (EC 1.3.1.-)
  NAD + cis-3-(3-carboxyethyl)-3,5-cyclohexadiene-1,2-diol => NADH + H+ + 2,3-Dihydroxyphenylpropanoate (rxn04599)
  NAD + cis-3-(3-Carboxyethenyl)-3,5-cyclohexadiene-1,2-diol => NADH + H+ + 2,3-dihydroxicinnamic acid (rxn04600)

Name of this SEED subsystem: Phenylpropanoid compound degradation
Class: Metabolism of Aromatic Compounds > Peripheral pathways for catabolism of aromatic compounds